alpha-N-Acetylneuraminyl-2,6-beta-D-galactosyl-1,4-N-acetyl-beta-D- glucosamine (cpd02971) in ModelSEED biochemistry

formula C25H41N2O19, charge -1, mass 673.0; SMILES CC([O-])=N[C@H]1[C@H]([C@H](O)[C@H](O)CO)O[C@@](OC[C@H]2O[C@@H](O[C@H]3[C@H](O)[C@@H](N=C(C)O)[C@H](O)O[C@@H]3CO)[C@H](O)[C@@H](O)[C@H]2O)(C(=O)O)C[C@@H]1O; InChIKey RPSBVJXBTXEJJG-LURNZOHQSA-M

Synonyms: N-acetyl-alpha-neuraminyl-(2->6)-beta-D-galactosyl-(1->4)-N-acetyl-beta-D-glucosamine; alpha-N-Acetylneuraminyl-2,6-beta-D-galactosyl-1,4-N-acetyl-beta-D-glucosamine; alpha-N-acetylneuraminyl-2,6-beta-D-galactosyl-1,4-N-acetyl-beta-D-glucosamine; an N-acetyl-alpha-neuraminyl-2,6-beta-D-galactosyl-R

KEGG C04886; MetaCyc ALPHA-N-ACETYLNEURAMINYL-26-BETA-D-GALA; ChEBI 60040

Formed in:
- CMP-N-acetylneuraminate + Beta-D-Galactosides <=> CMP + H+ + alpha-N-Acetylneuraminyl-2,6-beta-D-galactosyl-1,4-N-acetyl-beta-D- glucosamine (rxn40546, EC 2.4.99.1)
Consumed in:
- CMP + H+ + alpha-N-Acetylneuraminyl-2,6-beta-D-galactosyl-1,4-N-acetyl-beta-D- glucosamine => CMP-N-acetylneuraminate + N-Acetyllactosamine (rxn03124, EC 2.4.99.1)